Organism: Homo sapiens
Source: PhosphoSitePlus kinase-substrate dataset
Notation: residue and position, then seven residues on each side, with modifiable residues in lower case

Substrates (3):
- RB1 (RB transcriptional corepressor 1): S780 strPPtLsPIPHIPr in Rb_C (in vivo, herpesvirus kinase); T356 DsFEtQRtPRksNLD (in vivo, herpesvirus kinase); T826 LPtPtkMtPRsRILV in Rb_C (in vivo, herpesvirus kinase); S795 sPykFPssPLrIPGG in Rb_C (in vivo, herpesvirus kinase); S788 PIPHIPrsPykFPss in Rb_C (in vivo, herpesvirus kinase); S612 MyLsPVRsPKKKGsT (in vivo, herpesvirus kinase); T821 kIsEGLPtPtkMtPR in Rb_C (in vivo, herpesvirus kinase); T373 VNVIPPHtPVRTVMN in RB_A (in vivo, herpesvirus kinase); S608 tAADMyLsPVRsPKK (in vivo, herpesvirus kinase); S807 PGGNIyIsPLksPyk in Rb_C (in vivo, herpesvirus kinase); S811 IyIsPLksPykIsEG in Rb_C (in vivo, herpesvirus kinase)
- RBL2 (RB transcriptional corepressor like 2): S672 tLyDRySsPPAsTtR (in vitro, herpesvirus kinase)
- SAMHD1 (SAM and HD domain containing deoxynucleoside triphosphate triphosphohydrolase 1): S278 QIVGPLEsPVEDSLW in HD (in vitro, herpesvirus kinase); T592 DVIAPLItPQkkEWN (in vivo and in vitro, herpesvirus kinase)

Kinase: UL97
